SLC35B3 (Homo sapiens): relations recorded in Comparative Toxicogenomics Database
Pathway Commons computed the links between genes from records about chemicals. Many just mean that two genes share a chemical or a treatment in the cited papers.

SLC35B3 has its expression controlled by NOG [PMID 27188386].
SLC35B3 is affected by 2-methylcholine [PMID 21179406]; CGP 52608 [PMID 28238834]; N(alpha)-methyl-L-tryptophan [PMID 31054353]; Resveratrol [PMID 23557933]; acrylamide [PMID 32763439]; aflatoxin M1 [PMID 30928695]; benzo[a]pyrene [PMID 27901495]; benzo[a]pyrene diol epoxide I [PMID 19150397]; copper(II) sulfate [PMID 19549813]; dicrotophos [PMID 28302478]; dorsomorphin [PMID 27188386]; methylmercury chloride [PMID 28001369]; paracetamol [PMID 25704631]; phenylmercury acetate [PMID 26272509, 27188386]; quinolin-8-ol [PMID 21632981]; sunitinib [PMID 31533062]; trichostatin A [PMID 24935251]; tunicamycin [PMID 22378314]; valproic acid [PMID 23179753, 24935251, 26272509, 27188386]; zidovudine [PMID 24292225]; zoledronic acid [PMID 24714768].
SLC35B3 is in a complex with RORA.